ModelSEED biochemistry: EC 1.14.14 (part 2 of 2)

343 reactions.

1,2-Dibromoethane,NADPH:oxygen oxidoreductase (RH-hydroxylating or (rxn32397): NADPH + O2 + 1,2-Dibromoethane => H2O + NADP + HBr + 2-Bromoacetaldehyde. EC 1.14.14.1; KEGG R07112; also called -epoxidizing); 1,2-dibromoethane,NADPH:oxygen oxidoreductase (RH-hydroxylating or -epoxidizing); obsolete duplicate of rxn04915, rxn32396, rxn32401, rxn32415
1,2-Dibromoethane,NADPH:oxygen oxidoreductase (RH-hydroxylating or (rxn32401): NADPH + O2 + 1,2-Dibromoethane => H2O + NADP + HBr + 2-Bromoacetaldehyde. EC 1.14.14.1; KEGG R07112; also called -epoxidizing); 1,2-dibromoethane,NADPH:oxygen oxidoreductase (RH-hydroxylating or -epoxidizing); obsolete duplicate of rxn04915, rxn32396, rxn32397, rxn32415
1,2-Dibromoethane,NADPH:oxygen oxidoreductase (RH-hydroxylating or (rxn32415): NADPH + O2 + 1,2-Dibromoethane => H2O + NADP + HBr + 2-Bromoacetaldehyde. EC 1.14.14.1; KEGG R07112; also called -epoxidizing); 1,2-dibromoethane,NADPH:oxygen oxidoreductase (RH-hydroxylating or -epoxidizing); obsolete duplicate of rxn04915, rxn32396, rxn32397, rxn32401
melatonin 6-hydroxylase (rxn37702): O2 + Melatonin + Reduced-Flavoproteins <=> H2O + H+ + 6-Hydroxymelatonin + Oxidized-Flavoproteins. EC 1.14.14.1; MetaCyc RXN-11056; obsolete duplicate of rxn21357
melatonin O-demethylase (rxn37703): O2 + Melatonin + Reduced-Flavoproteins <=> H2O + Formaldehyde + H+ + N-Acetylserotonin + Oxidized-Flavoproteins. EC 1.14.14.1; MetaCyc RXN-11057; obsolete duplicate of rxn21358
RXN66-170.r (rxn37822): O2 + N'-hydroxymethyl-norcotinine + Reduced-Flavoproteins <=> H2O + demethylcotinine + Oxidized-Flavoproteins. EC 1.14.14.1; MetaCyc RXN66-170; not balanced as written (MI:C:-1/H:-3/O:-2|CI:-1); obsolete duplicate of rxn26836
androstenedione 19-hydroxylase (rxn37824): O2 + Androstenedione + Reduced-Flavoproteins <=> H2O + H+ + 19-Hydroxyandrostenedione + Oxidized-Flavoproteins. EC 1.14.14.1; MetaCyc RXN66-344; obsolete duplicate of rxn26974
19-hydroxyandrostendione 19-dehydrogenase (rxn37825): O2 + 19-Hydroxyandrostenedione + Reduced-Flavoproteins <=> 2 H2O + H+ + 19-Oxoandrostendione + Oxidized-Flavoproteins. EC 1.14.14.1; MetaCyc RXN66-345; obsolete duplicate of rxn26975
19-oxoandrostenedione 2-beta:hydroxylase (rxn37826): O2 + 19-Oxoandrostendione + Reduced-Flavoproteins <=> H2O + Formate + 2 H+ + Estrone + Oxidized-Flavoproteins. EC 1.14.14.1; MetaCyc RXN66-346; obsolete duplicate of rxn26976
testosterone 19-hydroxylase (rxn37827): O2 + Testosterone + Reduced-Flavoproteins <=> H2O + H+ + 19-Hydroxytestosterone + Oxidized-Flavoproteins. EC 1.14.14.1; MetaCyc RXN66-347; obsolete duplicate of rxn26977
19-hydroxytestosterone 19-dehydrogenase (rxn37828): O2 + 19-Hydroxytestosterone + Reduced-Flavoproteins <=> 2 H2O + H+ + 19-Oxotestosterone + Oxidized-Flavoproteins. EC 1.14.14.1; MetaCyc RXN66-348; obsolete duplicate of rxn26978
19-oxotestosterone 2-betahydroxylation (rxn37829): O2 + 19-Oxotestosterone + Reduced-Flavoproteins <=> H2O + Formate + 2 H+ + Estradiol + Oxidized-Flavoproteins. EC 1.14.14.1; MetaCyc RXN66-349; obsolete duplicate of rxn26979
unnamed reaction (rxn41460): O2 + Testosterone + Reduced flavin <=> H2O + H+ + 6beta-Hydroxytestosterone + Flavin. EC 1.14.14.1; MetaCyc RXN66-591
Alkanal,reduced-FMN:oxygen oxidoreductase (1-hydroxylating, luminescing) (rxn06408): O2 + FMNH2 + RCHO <=> H2O + Carboxylic acid + FMN + hn. EC 1.14.14.3; KEGG R03536; also called Alkanal,reduced-FMN:oxygen oxidoreductase (1-hydroxylating,; luminescing)
Vibrio fischeri luciferase (rxn19132): O2 + FMNH2 + Aldehydes <=> H2O + FMN + hn + Carboxylates. EC 1.14.14.3; MetaCyc ALKANAL-MONOOXYGENASE-FMN-LINKED-RXN; also called aldehyde monooxygenase; aldehydel,FMNH2:oxygen oxidoreductase (1-hydroxylating, luminescing); alkanal monooxygenase (FMN); alkanal,FMNH2:oxygen oxidoreductase (1-hydroxylating, luminescing)
unnamed reaction (rxn46291): O2 + FMNH2 + Long-Chain-Aldehydes <=> H2O + FMN + H+ + hn + Long-Chain-Fatty-Acids. EC 1.14.14.3; MetaCyc ALKANAL-MONOOXYGENASE-FMN-LINKED-RXN
RXN0-6973.c (rxn05737): O2 + Taurine + FMNH2 => H2O + FMN + Sulfite + Aminoacetaldehyde. EC 1.14.14.5; MetaCyc RXN0-6973; BiGG FDMO4; also called FMN-dependent monooxygenase (taurine); FMNH2-dependent monooxygenase; FMNH2-dependent monooxygenase (butanesulfonate)
alkanesulfonate, reduced-FMN:oxygen oxidoreductase (rxn07204): O2 + FMNH2 + Alkanesulfonate <=> H2O + FMN + Sulfite + RCHO. EC 1.14.14.5; KEGG R07210
RXN-13418.c (rxn08467): O2 + FMNH2 + Isethionate => H2O + FMN + Sulfite + Glycolaldehyde. EC 1.14.14.5; MetaCyc RXN-13418; BiGG FDMO; Rhea 29715, 29716, 29717, 29718; also called FMN-dependent monooxygenase (isethionate); FMNH2-dependent monooxygenase
FMNH2-dependent monooxygenase (butanesulfonate) (rxn08470): O2 + FMNH2 + butanesulfonate => H2O + FMN + Sulfite + Butanal. EC 1.14.14.5; MetaCyc RXN0-6973; Rhea 29735, 29736, 29737, 29738; also called FMN-dependent monooxygenase (butanesulfonate)
SsuD (rxn26030): O2 + FMNH2 + Alkanesulfonates <=> H2O + FMN + Sulfite + Aldehydes. EC 1.14.14.5; MetaCyc RXN0-280; also called alkanesulfonate monooxygenase; alkanesulfonate,FMNH2:oxygen oxidoreductase; alkanesulfonate,reduced-FMN:oxygen oxidoreductase; sulfate starvation-induced protein 6
L-tryptophan:FADH2 oxidoreductase (7-halogenating) (rxn16414): O2 + L-Tryptophan + H+ + Cl- + FADH2 => 2 H2O + FAD + 7-Chloro-L-tryptophan. EC 1.14.14.7, 1.14.19.9; KEGG R09570; MetaCyc RXN-10842; Rhea 26494, 26495, 26496, 26497; also called PrnA; RebH; tryptophan 7-halogenase
anthranilate,FAD:oxygen oxidoreductase (3-hydroxylating) (rxn16359): O2 + Anthranilate + FADH2 => H2O + FAD + 3-Hydroxyanthranilate. EC 1.14.14.8; KEGG R09517; MetaCyc RXN-10724; Rhea 27546, 27547, 27548, 27549; also called anthranilate 3-hydroxylase; anthranilate 3-monooxygenase (FAD); anthranilate hydroxylase
unnamed reaction (rxn47943): O2 + Anthranilate + FADH2 => H2O + FAD + H+. EC 1.14.14.8; MetaCyc RXN-10724; not balanced as written (MI:C:-7/H:-5/N:-1/O:-3|CI:2)
4 HPA 3-hydroxylase (rxn24966): O2 + 4-Hydroxyphenylacetate + FADH2 => H2O + FAD + Homoprotocatechuate. EC 1.14.14.9; MetaCyc RXN-8505; Rhea 30595, 30596, 30597, 30598; also called 4-hydroxyphenylacetate 3-monooxygenase; 4-hydroxyphenylacetate,FAD:oxygen oxidoreductase (3-hydroxylating); 4-hydroxyphenylacetic acid-3-hydroxylase; HpaB
nitrilotriacetate,FMNH2:oxygen oxidoreductase (glyoxylate-forming) (rxn16639): O2 + FMNH2 + Triglycollamic acid => H2O + Glyoxalate + FMN + Iminodiacetate. EC 1.14.14.10; KEGG R09798; MetaCyc RXN-9508; Rhea 31359, 31360, 31361, 31362; also called nitrilotriacetate monooxygenase
styrene,FADH2:oxygen oxidoreductase (rxn23163): O2 + FADH2 + Styrene => H2O + FAD + (S)-2-phenyloxirane. EC 1.14.14.11; KEGG R05488; MetaCyc RXN-12764; Rhea 31727, 31728, 31729, 31730; also called NSMOA; SMO; StyA; styrene monooxygenase
3-hydroxy-9,10-secoandrosta-1,3,5(10)-triene-9,17-dione,FMNH2:oxygen oxidoreductase (rxn16660): O2 + FMNH2 + 3-Hydroxy-9,10-secoandrosta-1,3,5(10)-triene-9,17-dione => H2O + FMN + 3,4-Dihydroxy-9,10-secoandrosta-1,3,5(10)-triene-9,17-dione. EC 1.14.14.12; KEGG R09819; MetaCyc RXN-12717; also called 3-hydroxy-9,10-secoandrosta-1,3,5(10)-triene-9,17-dione monooxygenase; 3-hydroxy-9,10-secoandrosta-1,3,5(10)-triene-9,17-dione,FADH2:oxygen oxidoreductase; HsaA
unnamed reaction (rxn44135): 3 O2 + Testosterone + 3 Reduced flavin <=> 4 H2O + Formate + 4 H+ + Estradiol + 3 Flavin. EC 1.14.14.14; MetaCyc RXN-14744
(3S)-3-amino-3-(3-chloro-4-hydroxyphenyl)propanoyl-[peptidyl-carrier protein SgcC2],FADH2:oxygen oxidoreductase (5-hydroxylating) (rxn40465): O2 + FADH2 + (3S)-3-Amino-3-(3-chloro-4-hydroxyphenyl)propanoyl-[peptidyl-carrier protein SgcC2] <=> H2O + FAD + 3-Amino-3-(5-chloro-3,4-dihydroxyphenyl)propanoyl-[pcp]. EC 1.14.14.15; KEGG R10731
unnamed reaction (rxn45125): O2 + FADH2 + SgcC2-3-chloro-beta-tyrosine <=> H2O + FAD + SgcC2-3-chloro-5-hydroxy-beta-tyrosine. EC 1.14.14.15; MetaCyc RXN-15398
unnamed reaction (rxn43868): O2 + Reduced flavin + C21-Steroids <=> H2O + H+ + Flavin + 21-Hydroxysteroids. EC 1.14.14.16; MetaCyc STEROID-21-MONOOXYGENASE-RXN
unnamed reaction (rxn48558): O2 + Supraene + Reduced flavin <=> H2O + Flavin. EC 1.14.14.17; MetaCyc SQUALENE-MONOOXYGENASE-RXN; not balanced as written (MI:C:-30/H:-51/O:-1|CI:-1)
unnamed reaction (rxn48433): 3 O2 + Heme + 3 Reduced flavin <=> 3 H2O + CO + Biliverdin + Fe+2 + 3 Flavin. EC 1.14.14.18; MetaCyc HEME-OXYGENASE-DECYCLIZING-RXN
unnamed reaction (rxn41065): O2 + Pregnenolone + Reduced flavin <=> H2O + H+ + 17alpha-Hydroxypregnenolone + Flavin. EC 1.14.14.19; MetaCyc RXN66-340
unnamed reaction (rxn48197): O2 + Phenol + FADH2 => H2O + FAD + Catechol. EC 1.14.14.20; MetaCyc RXN-17504; Rhea 49280, 49281, 49282, 49283
unnamed reaction (rxn46929): 2 O2 + 2 FMNH2 + Dibenzothiophene => 2 H2O + 2 FMN + DBTO2. EC 1.14.14.21; MetaCyc RXN-17496; Rhea 49072, 49073, 49074, 49075
unnamed reaction (rxn42153): O2 + 2 FMNH2 + DBTO2 => H2O + 2 FMN + H+ + 2'-Hydroxybiphenyl-2-sulfinate. EC 1.14.14.22; MetaCyc RXN-623
unnamed reaction (rxn45127): O2 + Provitamin D3 + Reduced flavin <=> H2O + H+ + Flavin + 3beta-hydroxycholest-5-en-7-one. EC 1.14.14.23; MetaCyc RXN-13220
unnamed reaction (rxn44356): O2 + Vitamin D3 + Reduced flavin <=> H2O + H+ + Calcidiol + Flavin. EC 1.14.14.24; MetaCyc RXN-9829
unnamed reaction (rxn41092): O2 + Cholesterol + Reduced flavin <=> H2O + H+ + Cerebrosterol + Flavin. EC 1.14.14.25; MetaCyc 1.14.13.98-RXN
unnamed reaction (rxn44422): O2 + Cerebrosterol + Reduced flavin <=> H2O + H+ + (24S)-Cholest-5-ene-3beta,7alpha,24-triol + Flavin. EC 1.14.14.26; MetaCyc 1.14.13.99-RXN
unnamed reaction (rxn42158): O2 + FADH2 + Resorcin => H2O + FAD + Hydroxyquinol. EC 1.14.14.27; MetaCyc R307-RXN; Rhea 50228, 50229, 50230, 50231
unnamed reaction (rxn48419): O2 + FMNH2 + Long-Chain-Alkanes <=> H2O + FMN + Long-chain-alcohols. EC 1.14.14.28; MetaCyc RXN-17333
unnamed reaction (rxn40566): O2 + 25-Hydroxycholesterol + Reduced flavin <=> H2O + H+ + 7alpha,25-Dihydroxycholesterol + Flavin. EC 1.14.14.29; MetaCyc RXN-7980
unnamed reaction (rxn41338): O2 + FADH2 + Isobutylamine => H2O + FAD + H+ + N-(2-methylpropyl)hydroxylamine. EC 1.14.14.30; MetaCyc RXN-13669; Rhea 48864, 48865, 48866, 48867
unnamed reaction (rxn43481): O2 + Myrcene + Reduced flavin <=> H2O + H+ + Flavin + (+)-ipsdienol. EC 1.14.14.31; MetaCyc RXN-15040
unnamed reaction (rxn43053): O2 + 17alpha-Hydroxypregnenolone + Reduced flavin <=> H2O + Acetate + 2 H+ + DHA + Flavin. EC 1.14.14.32; MetaCyc RXN66-341
unnamed reaction (rxn45580): 2 O2 + EDTA + 2 FMNH2 => 2 H2O + 2 Glyoxalate + 2 FMN + H+ + ethylenediamine-N,N'-diacetate. EC 1.14.14.33; MetaCyc RXN-17509; Rhea 40987, 40988, 40989, 40990
FMNH2-dependent monooxygenase (methanesulfonate) (rxn08468): O2 + FMNH2 + methanesulfonate => H2O + FMN + Formaldehyde + Sulfite. EC 1.14.14.34; KEGG R10206; MetaCyc RXN-18086; BiGG FDMO2; Rhea 29307, 29308, 29309, 29310; also called fmnRD dependent monooxygenase (methanesulfonate); methanesulfonate,FMNH2:oxygen oxidoreductase
unnamed reaction (rxn45564): O2 + FMNH2 + Dimethyl sulfone => H2O + FMN + Formaldehyde + H+ + methanesulfinate. EC 1.14.14.35; MetaCyc RXN-14709; Rhea 50716, 50717, 50718, 50719
unnamed reaction (rxn41411): 2 O2 + L-Tyrosine + 2 Reduced flavin <=> 3 H2O + CO2 + 2 H+ + (E)-4-Hydroxyphenylacetaldehyde-oxime + 2 Flavin. EC 1.14.14.36; MetaCyc RXN-13187
unnamed reaction (rxn47268): O2 + (E)-4-Hydroxyphenylacetaldehyde-oxime + Reduced flavin <=> 2 H2O + H+ + (S)-4-Hydroxymandelonitrile + Flavin. EC 1.14.14.37; MetaCyc 1.14.13.68-RXN
unnamed reaction (rxn48125): 2 O2 + L-Valine + 2 Reduced flavin <=> 3 H2O + CO2 + 2 H+ + Isobutyraldehyde oxime + 2 Flavin. EC 1.14.14.38; MetaCyc 1.14.13.118-RXN
unnamed reaction (rxn44440): 2 O2 + L-Isoleucine + 2 Reduced flavin <=> 3 H2O + CO2 + 2 H+ + 2 Flavin + (E)-2-methylbutanal oxime. EC 1.14.14.39; MetaCyc 1.14.13.117-RXN
unnamed reaction (rxn45467): 2 O2 + L-Phenylalanine + 2 Reduced flavin <=> 3 H2O + CO2 + 2 H+ + N-Benzylformamide + 2 Flavin. EC 1.14.14.40; MetaCyc RXN-4602
unnamed reaction (rxn43497): O2 + Isobutyraldehyde oxime + Reduced flavin <=> 2 H2O + H+ + Acetone cyanhydrin + Flavin. EC 1.14.14.41; MetaCyc RXN-18099
unnamed reaction (rxn41501): 2 O2 + Dihomomethionine + 2 Reduced flavin <=> 3 H2O + CO2 + 2 H+ + 2 Flavin + 5-Methylthiopentanaldoxime. EC 1.14.14.42; MetaCyc RXNQT-4309
unnamed reaction (rxn43445): O2 + GSH + 7-Methylthioheptanaldoxime + Reduced flavin <=> 2 H2O + H+ + Flavin + 7-methylthioheptylhydroximoyl-glutathione. EC 1.14.14.43; MetaCyc RXN-18160
unnamed reaction (rxn42144): O2 + N-Benzylformamide + Reduced flavin <=> 2 H2O + H+ + Mandelonitrile + Flavin. EC 1.14.14.44; MetaCyc RXN-18096
unnamed reaction (rxn43049): O2 + GSH + 3-Indoleacetaldoxime + Reduced flavin <=> 2 H2O + H+ + Flavin + indole-3-acetohydroximoyl-glutathione. EC 1.14.14.45; MetaCyc RXN-18158
unnamed reaction (rxn47394): 3 O2 + Long-Chain-Acyl-ACPs + 2 Reduced-flavodoxins <=> 3 H2O + H+ + Pimelyl-[acyl-carrier protein] + 2 Oxidized-flavodoxins + n-Alkanals. EC 1.14.14.46; MetaCyc RXN-13834; not balanced as written (MI:C:-17/H:-26/N:-3/O:-8/P:-1/R:-1|CI:1)
unnamed reaction (rxn40643): 4 O2 + 2 L-Arginine + 4 H+ + 3 Reduced-flavodoxins <=> 4 H2O + 2 Citrulline + 2 NO + 3 Oxidized-flavodoxins. EC 1.14.14.47; MetaCyc RXN-13568; not balanced as written (CI:-6)
unnamed reaction (rxn41124): O2 + Reduced flavin + (+)-7-epi-jasmonoyl-L-phenylalanine <=> H2O + H+ + Flavin + (+)-7-epi-12-hydroxyjasmonoyl-L-phenylalanine. EC 1.14.14.48; MetaCyc RXN-18483
unnamed reaction (rxn47765): 2 O2 + 2 Reduced flavin + (+)-7-epi-12-hydroxyjasmonoyl-L-phenylalanine <=> 3 H2O + 3 H+ + 2 Flavin + (+)-7-epi-12-hydroxy-12-oxojasmonoyl-L-phenylalanine. EC 1.14.14.49; MetaCyc RXN-18488
unnamed reaction (rxn40662): O2 + 16-Methoxytabersonine + Reduced flavin <=> H2O + H+ + Flavin + (3R)-3-hydroxy-16-methoxy-1,2-didehydro-2,3-dihydrotabersonine. EC 1.14.14.50; MetaCyc RXN-18616
unnamed reaction (rxn44260): O2 + Limonene + Reduced flavin <=> H2O + H+ + (-)-trans-Carveol + Flavin. EC 1.14.14.51; MetaCyc --LIMONENE-6-MONOOXYGENASE-RXN
unnamed reaction (rxn45388): O2 + Limonene + Reduced flavin <=> H2O + H+ + Perillyl alcohol + Flavin. EC 1.14.14.52; MetaCyc --LIMONENE-7-MONOOXYGENASE-RXN
unnamed reaction (rxn46367): O2 + Phenylacetic acid + Reduced flavin <=> H2O + H+ + 2-Hydroxyphenylacetate + Flavin. EC 1.14.14.54; MetaCyc RXN-12489
unnamed reaction (rxn42576): O2 + Quinine + Reduced flavin <=> H2O + Flavin. EC 1.14.14.55; MetaCyc 1.14.13.67-RXN; not balanced as written (MI:C:-20/H:-26/N:-2/O:-3|CI:-2)
unnamed reaction (rxn42354): O2 + 1,8-Cineol + Reduced flavin <=> H2O + H+ + Flavin + 2-exo-hydroxy-1,8-cineole. EC 1.14.14.56; MetaCyc RXN-13133, RXN-4342
unnamed reaction (rxn40945): O2 + Lithocholate + Reduced flavin <=> H2O + H+ + Hyodeoxycholate + Flavin. EC 1.14.14.57; MetaCyc RXN-7977
unnamed reaction (rxn47038): O2 + Reduced flavin + (E,E)-geranyllinalool <=> 2 H2O + H+ + Flavin + 4,8,12-trimethyl-1,3,7,11-tridecatetraene + 1-buten-3-one. EC 1.14.14.58; MetaCyc RXN-8620
unnamed reaction (rxn43890): O2 + Nerolidol + Reduced flavin <=> 2 H2O + H+ + Flavin + (3E)-4,8-dimethyl-1,3,7-nonatriene + 1-buten-3-one. EC 1.14.14.59; MetaCyc RXN-11911
unnamed reaction (rxn43290): O2 + Ferruginol + Reduced flavin <=> H2O + H+ + Flavin + 11-hydroxyferruginol. EC 1.14.14.60; MetaCyc RXN-18880
unnamed reaction (rxn45577): 3 O2 + 3 Reduced flavin + 11-hydroxyferruginol <=> 4 H2O + 4 H+ + 3 Flavin + 11,12-dihydroxyabieta-8,11,13-trien-20-oate. EC 1.14.14.61; MetaCyc RXN-18881
unnamed reaction (rxn42364): O2 + Ferruginol + Reduced flavin <=> H2O + H+ + Flavin + salviol. EC 1.14.14.62; MetaCyc RXN-18882
unnamed reaction (rxn41938): O2 + beta-Amyrin + Reduced flavin <=> H2O + H+ + Flavin + 16beta-hydroxy-beta-amyrin. EC 1.14.14.63; MetaCyc RXN-15385
unnamed reaction (rxn42703): O2 + beta-Amyrin + Reduced flavin <=> H2O + H+ + Flavin + 6beta-hydroxy-beta-amyrin. EC 1.14.14.64; MetaCyc RXN-18884
unnamed reaction (rxn40730): 2 O2 + Ferruginol + 2 Reduced flavin <=> 3 H2O + 2 H+ + 2 Flavin + 12-hydroxyabieta-8,11,13-trien-7-one. EC 1.14.14.65; MetaCyc RXN-18901
unnamed reaction (rxn45283): O2 + Demethylsuberosin + Reduced flavin <=> H2O + H+ + Marmesin + Flavin. EC 1.14.14.66; MetaCyc RXN-8383
unnamed reaction (rxn43920): O2 + Reduced flavin + 11-hydroxyferruginol <=> H2O + H+ + Flavin + 11,20-dihydroxyferruginol. EC 1.14.14.67; MetaCyc RXN-18904
unnamed reaction (rxn45862): O2 + 9beta-Pimara-7,15-diene + Reduced flavin <=> H2O + H+ + Flavin + 9beta-pimara-7,15-diene-3beta-ol. EC 1.14.14.68; MetaCyc RXN-18937
unnamed reaction (rxn42637): 3 O2 + ent-Cassa-12,15-diene + 3 Reduced flavin <=> 4 H2O + 3 H+ + 3 Flavin + ent-3beta-hydroxycassa-12,15-dien-2-one. EC 1.14.14.69; MetaCyc RXN-18943, RXN-19373
unnamed reaction (rxn41234): O2 + (+)-Sandaracopimaradiene + Reduced flavin <=> H2O + H+ + Flavin + 3alpha-hydroxy-ent-sandaracopimardiene. EC 1.14.14.70; MetaCyc RXN-15379
unnamed reaction (rxn46256): 2 O2 + 2 Reduced flavin + Cucurbitadienol <=> 3 H2O + 2 H+ + 2 Flavin + 11-oxocucurbitadienol. EC 1.14.14.71; MetaCyc RXN-18955
unnamed reaction (rxn47051): O2 + Drimenol + Reduced flavin <=> H2O + H+ + Flavin + drimendiol. EC 1.14.14.72; MetaCyc RXN-19012
unnamed reaction (rxn44518): O2 + Albendazole + Reduced flavin <=> H2O + H+ + Albendazole S-oxide + Flavin. EC 1.14.14.73; MetaCyc RXN-19041
albendazole monooxygenase (hydroxylating) (rxn46177): O2 + Albendazole + Reduced flavin <=> H2O + H+ + Flavin + hydroxyalbendazole. EC 1.14.14.74; MetaCyc RXN-19052
unnamed reaction (rxn45383): O2 + Reduced flavin + fenbendazole <=> H2O + H+ + Flavin + 4'-hydroxyfenbendazole. EC 1.14.14.75; MetaCyc RXN-19053
unnamed reaction (rxn42191): 2 O2 + 2 Reduced flavin + ent-Isokaurene <=> 2 H2O + 2 H+ + 2 Flavin + ent-isokaurene-2beta,3beta-diol. EC 1.14.14.76; MetaCyc RXN-18939
unnamed reaction (rxn44098): O2 + Benzyl cyanide + Reduced flavin <=> H2O + H+ + Mandelonitrile + Flavin. EC 1.14.14.77; MetaCyc RXN-18098
unnamed reaction (rxn44665): 3 O2 + Vitamin K1 + 3 Reduced flavin <=> 4 H2O + 4 H+ + 3 Flavin + omega-carboxyphylloquinone. EC 1.14.14.78; MetaCyc RXN-19684
unnamed reaction (rxn46604): O2 + Docosahexaenoic acid + Reduced flavin <=> H2O + H+ + Flavin + (4Z,7Z,10Z,13Z,16Z,19Z)-22-hydroxydocosahexaenoate. EC 1.14.14.79; MetaCyc RXN-15675
unnamed reaction (rxn40915): O2 + ocdca + Reduced flavin <=> H2O + H+ + Flavin + 18-hydroxyoctadecanoate. EC 1.14.14.80; MetaCyc RXN-16399
naringenin 3',5'-hydroxylase (rxn43916): 2 O2 + Naringenin + 2 Reduced flavin <=> 2 H2O + 2 H+ + Dihydrotricetin + 2 Flavin. EC 1.14.14.81; MetaCyc RXN-13717
unnamed reaction (rxn42054): O2 + Apigenin + Reduced flavin <=> H2O + H+ + Luteolin + Flavin. EC 1.14.14.82; MetaCyc RXN66-587
unnamed reaction (rxn41041): O2 + Geraniol + Reduced flavin <=> H2O + H+ + Flavin + 8-Hydroxygeraniol. EC 1.14.14.83; MetaCyc RXN-8197
unnamed reaction (rxn48106): 2 O2 + 2 Reduced flavin + Linalools <=> 3 H2O + 2 H+ + 2 Flavin + (6E)-8-Oxolinalool. EC 1.14.14.84; MetaCyc RXN-12967
unnamed reaction (rxn45858): O2 + Deoxyloganin + Reduced flavin <=> H2O + H+ + Loganin + Flavin. EC 1.14.14.85; MetaCyc 1.14.13.74-RXN
unnamed reaction (rxn47614): 3 O2 + ent-Kaurene + 3 Reduced flavin <=> 4 H2O + 4 H+ + Kaurenic acid + 3 Flavin. EC 1.14.14.86; MetaCyc RXN-13190
unnamed reaction (rxn43815): O2 + Naringenin + Reduced flavin <=> H2O + H+ + 2-Hydroxy-2,3-dihydrogenistein + Flavin. EC 1.14.14.87; MetaCyc RXN-1541
unnamed reaction (rxn41385): O2 + Biochanin A + Reduced flavin <=> H2O + H+ + Pratensein + Flavin. EC 1.14.14.88; MetaCyc RXN-3761
unnamed reaction (rxn40779): O2 + Formononetin + Reduced flavin <=> H2O + Flavin. EC 1.14.14.89; MetaCyc ISOFLAVONE-2-HYDROXYLASE-RXN; not balanced as written (MI:C:-16/H:-12/O:-5)
unnamed reaction (rxn43471): O2 + Reduced flavin + (S)-4',7-dihydroxyisoflavanone <=> H2O + H+ + 2'-Hydroxydihydrodaidzein + Flavin. EC 1.14.14.90; MetaCyc RXN-11641
unnamed reaction (rxn47970): O2 + (E)-Cinnamate + Reduced flavin <=> H2O + H+ + 4-Coumarate + Flavin. EC 1.14.14.91; MetaCyc TRANS-CINNAMATE-4-MONOOXYGENASE-RXN
unnamed reaction (rxn45973): O2 + Benzoate + Reduced flavin <=> H2O + H+ + 4-Hydroxybenzoate + Flavin. EC 1.14.14.92; MetaCyc BENZOATE-4-MONOOXYGENASE-RXN
unnamed reaction (rxn42651): O2 + (6aR,11aR)-3,9-Dihydroxypterocarpan + Reduced flavin <=> H2O + H+ + (-)-Glycinol + Flavin. EC 1.14.14.93; MetaCyc RXN-4505
unnamed reaction (rxn44021): O2 + Vitamin E + Reduced flavin <=> H2O + H+ + Flavin + 13'-OH-alpha-tocopherol. EC 1.14.14.94; MetaCyc RXN-11003
unnamed reaction (rxn40539): 3 O2 + (+)-Germacrene A + 3 Reduced flavin <=> 4 H2O + 4 H+ + 3 Flavin + Germacrene A acid. EC 1.14.14.95; MetaCyc RXN-19749
unnamed reaction (rxn43159): O2 + 4-Coumarate + Reduced flavin <=> H2O + H+ + Caffeate + Flavin. EC 1.14.14.96; MetaCyc RXN-1103
unnamed reaction (rxn42626): O2 + (S)-N-Methylcanadine + Reduced flavin <=> H2O + 2 H+ + Allocryptopine + Flavin. EC 1.14.14.97; MetaCyc 1.14.13.37-RXN
unnamed reaction (rxn47885): O2 + Protopine + Reduced flavin <=> H2O + Flavin. EC 1.14.14.98; MetaCyc 1.14.13.55-RXN; not balanced as written (MI:C:-20/H:-20/N:-1/O:-6|CI:-1)
unnamed reaction (rxn41897): O2 + Limonene + Reduced flavin <=> H2O + H+ + (-)-trans-Isopiperitenol + Flavin. EC 1.14.14.99; MetaCyc --LIMONENE-3-MONOOXYGENASE-RXN
unnamed reaction (rxn47517): O2 + Dihydrosanguinarine + Reduced flavin <=> H2O + Flavin. EC 1.14.14.100; MetaCyc 1.14.13.56-RXN; not balanced as written (MI:C:-20/H:-16/N:-1/O:-5|CI:-1)
unnamed reaction (rxn47202): O2 + Dihydrochelirubine + Reduced flavin <=> H2O + Flavin. EC 1.14.14.101; MetaCyc 1.14.13.57-RXN; not balanced as written (MI:C:-21/H:-18/N:-1/O:-6|CI:-1)
unnamed reaction (rxn46086): O2 + (S)-N-Methylcoclaurine + Reduced flavin <=> H2O + H+ + (S)-3'-Hydroxy-N-methylcoclaurine + Flavin. EC 1.14.14.102; MetaCyc 1.14.13.71-RXN
unnamed reaction (rxn48271): O2 + Tabersonine + Reduced flavin <=> H2O + Flavin. EC 1.14.14.103; MetaCyc 1.14.13.73-RXN; not balanced as written (MI:C:-21/H:-26/N:-2/O:-3|CI:-2)
unnamed reaction (rxn41250): O2 + Vinorine + Reduced flavin <=> H2O + H+ + Vomilenine + Flavin. EC 1.14.14.104; MetaCyc 1.14.13.75-RXN
unnamed reaction (rxn48051): O2 + Taxa-4(20),11(12)-dien-5alpha-yl acetate + Reduced flavin <=> H2O + H+ + 5alpha-Acetoxytaxa-4(20),11(12)-dien-10beta-ol + Flavin. EC 1.14.14.105; MetaCyc 1.14.13.76-RXN
unnamed reaction (rxn46178): O2 + Taxa-4(20),11(12)-dien-5alpha-ol + Reduced flavin <=> H2O + H+ + Taxa-4(20),11(12)-dien-5alpha,13alpha-diol + Flavin. EC 1.14.14.106; MetaCyc 1.14.13.77-RXN
unnamed reaction (rxn47102): 3 O2 + Kaurenic acid + 3 Reduced flavin <=> 4 H2O + 4 H+ + Gibberellin A12 + 3 Flavin. EC 1.14.14.107; MetaCyc RXN-13189
unnamed reaction (rxn43043): O2 + FMNH2 + 2,5-Diketocamphane => H2O + FMN + 5-Oxo-1,2-campholide. EC 1.14.14.108; MetaCyc R543-RXN; Rhea 34415, 34416, 34417, 34418
unnamed reaction (rxn45293): O2 + Dioxindole + Reduced flavin <=> H2O + H+ + HBOA + Flavin. EC 1.14.14.109; MetaCyc RXN-6683
unnamed reaction (rxn42737): O2 + HBOA + Reduced flavin <=> H2O + H+ + DIBOA + Flavin. EC 1.14.14.110; MetaCyc RXN-6684
unnamed reaction (rxn41996): 3 O2 + Stemod-13(17)-ene + 3 Reduced flavin <=> 4 H2O + 4 H+ + 3 Flavin + syn-Stemoden-19-oate. EC 1.14.14.111; MetaCyc RXN-15437
unnamed reaction (rxn44222): O2 + ent-Cassa-12,15-diene + Reduced flavin <=> H2O + H+ + Flavin + ent-11beta-Hydroxycassa-12,15-diene. EC 1.14.14.112; MetaCyc RXN-12884
unnamed reaction (rxn47664): O2 + Humulene + Reduced flavin <=> H2O + H+ + Flavin + 10-Hydroxy-alpha-humulene. EC 1.14.14.113; MetaCyc RXN-10628
unnamed reaction (rxn40534): 3 O2 + Amorpha-4,11-diene + 3 Reduced flavin <=> 4 H2O + 4 H+ + 3 Flavin + artemisinate. EC 1.14.14.114; MetaCyc RXN-13432
unnamed reaction (rxn45839): 3 O2 + 3 Reduced flavin + 11-Oxo-beta-amyrin <=> 4 H2O + 4 H+ + 3 Flavin + 3-beta-hydroxyglycyrrhetinate. EC 1.14.14.115; MetaCyc RXN-13506
unnamed reaction (rxn45521): O2 + Reduced flavin + (1'S)-averantin <=> H2O + H+ + Flavin + (1'S,5'R)-hydroxyaverantin. EC 1.14.14.116; MetaCyc RXN-9482
unnamed reaction (rxn45353): 2 O2 + O-Methylsterigmatocystin + 2 Reduced flavin <=> H2O + CO2 + 2 H+ + Methanol + Aflatoxin B1 + 2 Flavin. EC 1.14.14.117; MetaCyc RXN-9497
unnamed reaction (rxn46176): O2 + Reduced flavin + Tryprostatin B <=> H2O + H+ + Flavin + 6-Hydroxytryprostatin B. EC 1.14.14.118; MetaCyc RXN-14413
unnamed reaction (rxn48048): 2 O2 + 2 Reduced flavin + Fumitremorgin C <=> 2 H2O + 2 H+ + 2 Flavin + 12alpha,13alpha-Dihydroxyfumitremorgin C. EC 1.14.14.119; MetaCyc RXN-14414
unnamed reaction (rxn42103): O2 + Reduced flavin + Dammarenediol II <=> H2O + H+ + Flavin + Protopanaxadiol. EC 1.14.14.120; MetaCyc RXN-14975
unnamed reaction (rxn43830): O2 + Reduced flavin + Protopanaxadiol <=> H2O + H+ + Flavin + Protopanaxatriol. EC 1.14.14.121; MetaCyc RXN-14978
unnamed reaction (rxn44909): O2 + Reduced flavin + 3alpha-hydroxy-ent-sandaracopimardiene <=> H2O + H+ + Flavin + oryzalexin E. EC 1.14.14.122; MetaCyc RXN-15381
unnamed reaction (rxn42546): O2 + Reduced flavin + 3alpha-hydroxy-ent-sandaracopimardiene <=> H2O + H+ + Flavin + oryzalexin D. EC 1.14.14.123; MetaCyc RXN-15382
unnamed reaction (rxn42993): O2 + Reduced flavin + dihydromonacolin L acid <=> 2 H2O + H+ + Flavin + monacolin L acid. EC 1.14.14.124; MetaCyc RXN-15673
unnamed reaction (rxn48310): O2 + Reduced flavin + monacolin L acid <=> H2O + H+ + Flavin + monacolin J acid. EC 1.14.14.125; MetaCyc RXN-15674
unnamed reaction (rxn41235): 3 O2 + beta-Amyrin + 3 Reduced flavin <=> 4 H2O + 4 H+ + 3 Flavin + Caryophyllin. EC 1.14.14.126; MetaCyc RXN-13509
unnamed reaction (rxn43729): O2 + Methyl farnesoate + Reduced flavin <=> H2O + H+ + Juvenile hormone III + Flavin. EC 1.14.14.127; MetaCyc RXN-11621
unnamed reaction (rxn46921): O2 + Farnesoic acid + Reduced flavin <=> H2O + H+ + Flavin + Juvenile hormone III acid. EC 1.14.14.128; MetaCyc RXN-11770
oleate omega-hydroxylase (rxn42031): O2 + cis-octadec-9-enoyl-coa + Reduced flavin <=> H2O + H+ + Flavin + (9Z)-18-hydroxyoctadec-9-enoyl-CoA. EC 1.14.14.129; MetaCyc RXN-1063
unnamed reaction (rxn45752): O2 + ddca + Reduced flavin <=> H2O + H+ + Flavin + 7-hydroxydodecanoate. EC 1.14.14.130; MetaCyc RXN-12186
unnamed reaction (rxn44567): O2 + Reduced flavin + (-)-5'-desmethoxy-yatein <=> H2O + H+ + Flavin + (-)-5'-demethylyatein. EC 1.14.14.131; MetaCyc RXN-17347
unnamed reaction (rxn42819): O2 + 4'-Demethyldeoxypodophyllotoxin + Reduced flavin <=> H2O + H+ + Flavin + (-)-4'-demethyl-epipodophyllotoxin. EC 1.14.14.132; MetaCyc RXN-17350
unnamed reaction (rxn43438): O2 + 2 H+ + 1,8-Cineol + Reduced-flavodoxins <=> H2O + 2-endo-hydroxy-1,8-cineole + Oxidized-flavodoxins. EC 1.14.14.133; MetaCyc RXN-13136; not balanced as written (CI:-2)
unnamed reaction (rxn43600): O2 + beta-Amyrin + Reduced flavin <=> H2O + H+ + Flavin + 24-Hydroxy-beta-amyrin. EC 1.14.14.134; MetaCyc RXN-8082
unnamed reaction (rxn44520): O2 + 4-Dimethylallylglycinol + Reduced flavin <=> 2 H2O + H+ + Glyceollin + Flavin. EC 1.14.14.135; MetaCyc RXN-4511
unnamed reaction (rxn42107): O2 + Sarpagan-17-ol + Reduced flavin <=> H2O + Sarpagine + Flavin. EC 1.14.14.136; MetaCyc 1.14.13.91-RXN
unnamed reaction (rxn44751): O2 + Lithocholate + Reduced flavin <=> H2O + H+ + Murideoxycholic acid + Flavin. EC 1.14.14.138; MetaCyc 1.14.13.94-RXN
unnamed reaction (rxn47623): O2 + 5beta-Cholestane-3alpha,7alpha-diol + Reduced flavin <=> H2O + H+ + 3alpha,7alpha,12alpha-Trihydroxycoprostane + Flavin. EC 1.14.14.139; MetaCyc 1.14.13.96-RXN
unnamed reaction (rxn46925): O2 + Liquiritigenin + Reduced flavin <=> H2O + 2 H+ + Licodione + Flavin. EC 1.14.14.140; MetaCyc 1.14.13.87-RXN
unnamed reaction (rxn46202): O2 + Marmesin + Reduced flavin <=> 2 H2O + H+ + Acetone + Ficusin + Flavin. EC 1.14.14.141; MetaCyc RXN-8386
unnamed reaction (rxn48374): O2 + Flavaprenin + Reduced flavin <=> H2O + H+ + Flavin + Leachianone G. EC 1.14.14.142; MetaCyc 1.14.13.103-RXN
unnamed reaction (rxn44698): O2 + Pulegone + Reduced flavin <=> 2 H2O + H+ + Flavin + (+)-Menthofuran. EC 1.14.14.143; MetaCyc 1.14.13.104-RXN
unnamed reaction (rxn47328): O2 + Abietadiene + Reduced flavin <=> H2O + H+ + Abietol + Flavin. EC 1.14.14.144; MetaCyc RXN-8507
unnamed reaction (rxn40550): 2 O2 + Isopimaradienol + 2 Reduced flavin <=> 3 H2O + 3 H+ + Isopimaric acid + 2 Flavin. EC 1.14.14.145; MetaCyc RXN-19785
unnamed reaction (rxn40499): O2 + Geranylgeraniol + Reduced flavin <=> H2O + H+ + Flavin + Plaunotol. EC 1.14.14.146; MetaCyc RXN-10626
unnamed reaction (rxn40729): O2 + 22alpha-Hydroxy-5alpha-campestan-3-one + Reduced flavin <=> H2O + H+ + Flavin + 3-Dehydro-6-deoxoteasterone. EC 1.14.14.147; MetaCyc RXN-11101
unnamed reaction (rxn42636): O2 + Columbianetin + Reduced flavin <=> 2 H2O + H+ + Acetone + Angelicin + Flavin. EC 1.14.14.148; MetaCyc RXN-9689
5-epiaristolochene,NADPH:oxygen oxidoreductase (1- and 3-hydroxylating) (rxn45495): 2 O2 + 5-Epiaristolochene + 2 Reduced flavin <=> 2 H2O + 2 H+ + Capsidiol + 2 Flavin. EC 1.14.14.149; MetaCyc RXN-11908
unnamed reaction (rxn48032): O2 + Germacrene A acid + Reduced flavin <=> 2 H2O + Costunolide + Flavin. EC 1.14.14.150; MetaCyc RXN-8971
unnamed reaction (rxn42573): 2 O2 + Vetispiradiene + 2 Reduced flavin <=> 3 H2O + 2 H+ + Solavetivone + 2 Flavin. EC 1.14.14.151; MetaCyc RXN-13397
unnamed reaction (rxn40953): 2 O2 + beta-Amyrin + 2 Reduced flavin <=> 3 H2O + 2 H+ + 2 Flavin + 11-Oxo-beta-amyrin. EC 1.14.14.152; MetaCyc RXN-12680
unnamed reaction (rxn43876): O2 + indol + Reduced flavin <=> H2O + H+ + Indolin-2-one + Flavin. EC 1.14.14.153; MetaCyc RXN-6681
24,25-dihydrolanosterol 14-demethylase (rxn41143): 3 O2 + 24,25-Dihydrolanosterol + 3 Reduced flavin <=> 4 H2O + Formate + 4 H+ + 3 Flavin + 4,4-dimethyl-5-alpha-cholesta-8,14-dien-3-beta-ol. EC 1.14.14.154; MetaCyc RXN-13707
unnamed reaction (rxn40971): O2 + FMNH2 + 3,6-diketocamphane => H2O + FMN + 5-Oxo-1,2-campholide. EC 1.14.14.155; MetaCyc RXN-13043; Rhea 56596, 56597, 56598, 56599
unnamed reaction (rxn43101): 2 O2 + L-Tryptophan + 2 Reduced flavin <=> 3 H2O + CO2 + 2 H+ + 3-Indoleacetaldoxime + 2 Flavin. EC 1.14.14.156; MetaCyc RXN-1402
unnamed reaction (rxn41995): O2 + Indolin-2-one + Reduced flavin <=> H2O + H+ + Dioxindole + Flavin. EC 1.14.14.157; MetaCyc RXN-6682
unnamed reaction (rxn40860): O2 + alpha-Carotene + Reduced flavin <=> H2O + H+ + Flavin + alpha-Cryptoxanthin. EC 1.14.14.158; MetaCyc RXN-12226